Pathway figure: IL-6 cell signalling can occur three ways: (A) Classic pathway (or cis pathway) involves membrane bound IL-6R and gp-130 whereas; (B) Trans pathway involves IL-6 binding with soluble (sIL-6R) along with gp-130
Paper: The deregulated immune reaction and cytokines release storm (CRS) in COVID-19 disease. Ritu Pasrija, et al. Int Immunopharmacol. 2020 Nov 27 ;90:107225-107225. PMC7691139, F5

Caption: IL-6 cell signalling can occur three ways: (A) Classic pathway (or cis pathway) involves membrane bound IL-6R and gp-130 whereas; (B) Trans pathway involves IL-6 binding with soluble (sIL-6R) along with gp-130. Both classic and trans pathway mediate JAK/STAT signalling to mediate CRS (C) Trans presentation occurs via dendritic cells (DC) which trans-present IL-6 via their own IL-6R to cognately interact with T cells (termed IL-6 ‘cluster signalling’), resulting in their differentiation to Th17 cells via JAK-STAT signalling. The JAK/STAT signalling (by both cis and trans signalling) and RAS-RAF, SRC-YAP-NOTCH and AKT-P13K promote the transcription of multiple downstream genes associated with T-cell clonal amplification, B-cell differentiation, acute phase response production.
